An enzyme

Reaction:
  deoxylimonate + H2O = deoxylimononic acid D-ring-lactone

Reactions in KEGG:
  Deoxylimonate + H2O <=> Deoxylimononic acid D-ring-lactone (R03803)

Substrates:
  deoxylimonate; H2O

Products:
  deoxylimononic acid D-ring-lactone

The enzyme described above: deoxylimonate A-ring-lactonase
EC 3.1.1.46
Class: Hydrolases > Acting on ester bonds > Carboxylic-ester hydrolases
Systematic name: deoxylimonate A-ring-lactonohydrolase

Comment:
  The enzyme opens the A-ring-lactone of the triterpenoid deoxylimonic acid, leaving the D-ring-lactone intact.

History:
  EC 3.1.1.46 created 1983

References:
  Hasegawa H et al. Metabolism of limonoids via a deoxylimonoid pathway in Citrus. Phytochemistry 19:1445-1447 (1980)
